A1bg mouse PMID:16723264
Organism: Mus musculus
Type: Gene Ontology causal activity model

Activities:
1. activity of A1bg [PMID 16723264]
   occurs in: liver [PMID 16723264]
2. activity of A1bg [PMID 16723264]
   is causally upstream of or within growth hormone receptor signaling pathway [PMID 16723264]
3. activity of A1bg [PMID 16723264]
   occurs in: hepatocyte [PMID 16723264]

Gene products: A1bg